L-methionine biosynthesis via de novo pathway in Desulfitobacterium hafniense (strain Y51)

Class: Amino-acid biosynthesis

Sub-pathway: O-acetyl-L-homoserine from L-homoserine
Step 1 of 1: Homoserine O-acetyltransferase, gene metAA (DSY4686), UniProt Q24NB7, EC 2.3.1.31
  L-homoserine + acetyl-CoA = O-acetyl-L-homoserine + CoA [RHEA:13701]
  Location: Cytoplasm
  Evidence for the pathway: by sequence model
